MNXR99918: Glucosaminyl-acylphosphatidylinositol ER flippase

Reaction: G00145 [side 1] = G00145 [side 2]
Mass and charge balanced. Transport between compartments.

The same reaction in each source database:
- BiGG GACPAILter (Glucosaminyl-acylphosphatidylinositol ER flippase): Glucosaminyl-acylphosphatidylinositol [endoplasmic reticulum] = Glucosaminyl-acylphosphatidylinositol [cytosol]
